Pathway figure: TRIM46 deficiency-induced DNA damage, enhancing the sensitivity of DDP in NSCLC by regulating Akt signaling pathway
Paper: TRIM46 deficiency-induced DNA damage enhances the sensitivity of cisplatin in non-small cell lung cancer by regulating the Akt signaling pathway. Song Jin, et al. Oncol Rep. 2026 Apr;55(4). PMC12892016, F6
Possible Homo sapiens genes, matched automatically to the figure's text: WAS, TRIM46, RAD51
Possible Mus musculus genes, matched automatically to the figure's text: Was, Trim46, Rad51, It

Caption: Mechanism of TRIM46 deficiency-induced DNA damage, enhancing the sensitivity of DDP in NSCLC by regulating Akt signaling pathway. (A) TRIM46 expression was positively associated with DDP resistance in NSCLC tissues. (B) TRIM46 overexpression significantly suppressed DDP-induced apoptosis and enhanced DDP resistance in A549 cells. (C) TRIM46 knockdown induced DNA damage by modulating the protein levels of p-AKT, RAD51, caspase 3, and cleaved-caspase 3, thereby resulting in cell proliferation inhibition in NSCLC cells. (D) TRIM46 knockdown increased the sensitivity of xenograft tumors to DDP treatment. NSCLC, non-small cell lung cancer; TRIM46, tripartite motif 46; DDP, cisplatin; p-, phosphorylated
